EC 3.4.21.47: alternative-complement-pathway C3/C5 convertase (BRENDA) (part 1 of 3)
Reaction: Cleavage of Arg-/-Ser bond in complement component C3 alpha-chain to yield C3a and C3b, and Arg-/- bond in complement component C5 alpha-chain to yield C5a and C5b
Class: Hydrolases > Acting on peptide bonds (peptidases) > Serine endopeptidases
Synonyms: complement C 3(C 5) convertase (amplification), convertase, complement C3(C5) (amplification), alternative complement pathway C3(C5) convertase, complement component C3/C5 convertase (alternative), proenzyme factor B, properdin factor B, C3 proactivator, C3 convertase, C3b,Bb, cobra venom factor-dependent C3 convertase, (CVF)-dependent glycine-rich-beta-glucoprotein, heat-labile factor, CVF,Bb, C5 convertase, (C3b)n,Bb, C3/C5 convertase, GBG, Glycine-rich beta glycoprotein, PBF2, CVFn,Bb, CVFh,Bb, C3bBb, C3b2, alternative-complement-pathway C3/C5 convertase, alternative pathway C3-convertase, AP C3-convertase, C3bB complex, alternative pathway of complement C3/C5 convertase, APC C3/C5 convertase, alternative pathway C3 convertase, C3bBbC3b, AP C5 convertase, alternative pathway C5 convertase, alternative complement pathway C3 convertase, alternative pathway C3 convertase complex, C3bBb3b, C3bBb convertase, complement alternative pathway C3 convertase, alternative C3 convertase, alternative C5 convertase, complement C5 convertase, alternative pathway C3/C5 convertase, AP C3/C5 convertase, C3bBb(C3b)n, AP C3 convertase

Protein in Homo sapiens: studied in [Pangburn 1986, DiScipio 1983, Gutierrez 1983, Vogel 1982, Kerr 1981, Schwaeble 1993, Williams 1993, Hourcade 1998, Sumiyoshi 1997, Fu 1998, Berkovich 1990, Jelezarova 2000, Pangburn 2002, Hourcade 2002, Rawal 2000, Koelln 2005, Jelezarova 2005, Rawal 2008, Heinen 2009, Lindorfer 2010, Katschke 2009, Torreira 2009b, Strobel 2010, Rooijakkers 2009, Wu 2009]; studied in [Laursen 2010, Camous 2011, Fridkis-Hareli 2011, Hourcade 2011, Martinez-Barricarte 2010, Luo 2010, Ruggenenti 2019, Berends 2015, Heesterbeek 2019, Zwarthoff 2018, Fridkis-Hareli 2019, Di Fede 2018]; comercial preparation [Hourcade 2006]; component C2-deficient patient [Selander 2006]; recombinant enzyme component C3 [Koelln 2004]; CFB (P00751) [Ponnuraj 2004, Moller-Kristensen 2007, Kimura 2008, Harris 2007, Lutz 2007, Bexborn 2008, Wiesmann 2006, Ganter 2007, Torreira 2009a, Hebecker 2012, Lee 2013, Okroj 2012, Alcorlo 2013]; C3 (P01024) [Forneris 2010]
Reaction and mechanism in Homo sapiens: Cleavage of Arg-/-Ser bond in complement component C3 alpha-chain to yield C3a and C3b, and Arg-/- bond in complement component C5 alpha-chain to yield C5a and C5b (the enzyme is a bimolecular complex of complement fragment Bb with either C3b or cobra venom factor. Bb contains the active site. Bb is formed by cleavage of proenzyme factor B by factor D. Cleavage of complement component C5 requires additional C3b which binds C5 and renders it susceptible to cleavage by C3b,Bb complex, , intermediate catalytic mechanism and a kinetic mechanism of a tetra uni ping pong bi bi reaction reduced to a uni bi reaction) [Vogel 1982]; Cleavage of Arg-/-Ser bond in complement component C3 alpha-chain to yield C3a and C3b, and Arg-/- bond in complement component C5 alpha-chain to yield C5a and C5b (factor B binding to C3b forms an open activation state of C3bB. Factor D specifically binds the open conformation of factor B through a site distant from the catalytic center and is activated by the substrate, which displaces factor D's self-inhibitory loop. This concerted proteolytic mechanism, which is cofactor-dependent and substrate-induced, restricts complement amplification to C3b-tagged target cells) [Forneris 2010]
Natural substrates and products in Homo sapiens: the enzyme is involved in the alternative pathway of human complement [Pangburn 1986]; the activation peptide, C5a, possesses potent spasmogenic and chemotactic activity [DiScipio 1983]; complement component C3 + H2O -> complement component C3a + complement component C3b (complement component C3 is the preferred substrate. Cleavage of the preferred C3 substrate and deposition of C3b effectively switches the output of the enzyme from C3b to C5b, resulting in initiation of the cytosolic process of complement) [Pangburn 2002]; complement component C5 + H2O -> complement component C5a + complement component C5b [Pangburn 2002, Moller-Kristensen 2007, Kimura 2008, Harris 2007, Lutz 2007, Bexborn 2008, Wiesmann 2006, Ruggenenti 2019, Berends 2015, Heesterbeek 2019, Zwarthoff 2018]; the enzyme has a very short half-life. Dissociation of the two noncovalently bound subunits proceeds with a half-life of 1-3 min at 37°C under physiological conditions, and this rate increases greatly if regulatory proteins are present. Numerous decay-accelerating proteins are present in plasma and on host cells that bind to the noncatalytic subunit C3b and increase the rate at which the catalytic subunit Bb is released into the medium. Bb loses its enzymatic activity and its ability to bind to C3b upon release. Although C3b is able to rebind Bb and reform the enzyme, the interaction with most decay-accelerating factors also leads to permanent proteolytic interaction of the cell-bound subunit C3b by a fluid-phase protease Factor I. These regulatory events limit cleavage of C3, reduce release of the anaphylatoxin C3a and control the formation of more efficient C5 convertase enzymes [Pangburn 2002]; complement component C3 + H2O -> complement component C3a + complement component C3b [Moller-Kristensen 2007, Kimura 2008, Harris 2007, Lutz 2007, Bexborn 2008, Wiesmann 2006, Zwarthoff 2018, Fridkis-Hareli 2019, Di Fede 2018]; complement component C3 zymogen + H2O -> complement component C3b + complement component C3a (activation) [Okroj 2012]; complement component C5 zymogen + H2O -> complement component C5b + complement component C5a (activation) [Okroj 2012]; C2 fragment + H2O -> ? (C-terminal fragment originating from the processing of meningococcal proteases) [Di Fede 2018]; neisserial heparin binding antigen + H2O -> ? (also known as GNA2132 (genome-derived Neisseria antigen 2132)) [Di Fede 2018]
Substrates and products in Homo sapiens: complement component C3 + H2O -> complement component C3a + complement component C3b [Pangburn 1986, Heinen 2009, Lindorfer 2010, Torreira 2009b, Strobel 2010, Rooijakkers 2009, Wu 2009]; complement component C5 + H2O -> complement component C5a + complement component C5b [DiScipio 1983, Berkovich 1990, Rawal 2000, Rawal 2008, Heinen 2009, Lindorfer 2010, Katschke 2009, Laursen 2010]; tert-butoxycarbonyl-norleucine-Gln-Leu-Gly-Arg-7-amido-4-methylcoumarin + H2O -> tert-butoxycarbonyl-norleucine-Gln-Leu-Gly-Arg + 7-amino-4-methylcoumarin [Gutierrez 1983]; complement component C3 + H2O -> complement component C3a + complement component C3b (hydrolysis of peptide bond 77 Arg-Ser of the a-chain) [Vogel 1982]; fragment Bb is the catalytic subunit of the enzyme, isolated Bb is unable to cleave either C3 or C5 [Kerr 1981]; complement component C5 + H2O -> complement component C5a + complement component C5b (methionine-modified enzyme has significantly lower C5-cleavage ability than that of unmodified enzyme) [Fu 1998]; tert-butoxycarbonyl-Leu-Gly-Arg-7-amido-4-methylcoumarin + H2O -> tert-butoxycarbonyl-Leu-Gly-Arg + 7-amino-4-methylcoumarin [Berkovich 1990]; t-butyloxycarbonyl-Gly-L-Leu-L-Ala-L-Arg-thiobenzyl ester -> ? (substrate of enzyme subunit Bb) [Ponnuraj 2004]; complement component C3 + H2O -> complement component C3a + complement component C3b (cleavage of complement component C3 mediated through the MBL pathway in human serum analyzed, mannan-binding lectin (MBL) promotes activation of C3, combined action of MBL-associated serine proteases MASP-1 and MASP-2 required, involvement of the alternative pathway not detected) [Moller-Kristensen 2007]; complement component C3 + H2O -> complement component C3a + complement component C3b (properdin-deficient patients susceptible to lethal meningococcal infection, studies on yet unknown mechanism of selective predisposition) [Kimura 2008]; complement component C3 + H2O -> complement component C3a + complement component C3b (interaction studies with decay-accelerating factor DAF mediating decay of the alternative pathway C3 convertase, C3bBb, but not of the inactive proenzyme C3bB) [Harris 2007]; complement component C3 + H2O -> complement component C3a + complement component C3b (potencies of the amplification loop of the alternative complement pathway summarized) [Lutz 2007]; complement component C3 + H2O -> complement component C3a + complement component C3b (studies on fluid-phase formation of initial convertase by fluorescence resonance energy transfer (FRET)) [Bexborn 2008]
Substrates and products in Homo sapiens: complement component C3 + H2O -> complement component C3a + complement component C3b (analysis of structure and function of complement component C3b in complex with the macrophage-expressed complement receptor CRIg, CRIg shown as an inhibitor of alternative complement convertases) [Wiesmann 2006]; early complement stimulation in trauma patients analyzed, correlation with injury severity, tissue hypoperfusion and worse clinical outcomes identified [Ganter 2007]; complement component C3 zymogen + H2O -> complement component C3b + complement component C3a [Okroj 2012]; complement component C5 zymogen + H2O -> complement component C5b + complement component C5a [Okroj 2012]
Metals and ions in Homo sapiens: Mg2+ (the C5 convertase is a serine protease that consists of two subunits: a catalytic subunit which is bound in a Mg2+-dependent complex to a noncatalytic subunit) [Rawal 2000]; Ni2+ (promotes a stable C3bB complex) [Torreira 2009a]; Mg2+ (required) [Okroj 2012]; Mg2+ (required for activity) [Fridkis-Hareli 2019]
Activators (+) in Homo sapiens: properdin (surface plasmon resonance assays, properdin promotes the association of C3b with factor B and provides a focal point for the assembly of enzyme on a surface. Properdin can use its unoccupied C3b-binding sites as receptors and form a lattice of properdin-C3b, -C3bB and C3bBb complexes leading to in situ assembly of enzyme) [Hourcade 2006]; mannan-binding lectin (binding to O antigen-specific oligosaccharides derived from Salmonella sp. corresponding to serogroup C, and efficient support of component C3 deposition in the absence of C2, C4, or the associated serine protease 2) [Selander 2006]; mannan-binding lectin (mannan-binding lectin (MBL) promotes activation of complement component C3 through the combined action of MBL-associated serine proteases MASP-1 and MASP-2 without appreciable involvement of the alternative pathway, experimental conditions described) [Moller-Kristensen 2007]; properdin (facilitates AP complement activation by stabilizing the C3 convertase C3bBb, essential for AP complement activation induced by bacterial lipopolysacharide (LPS) and lipooligosacharide (LOS) and other AP complement activators) [Kimura 2008]; properdin (positive regulator of the alternative pathway, no direct interaction with the decay-accelerating factor DAF determined) [Harris 2007]; complement activation via the lectin pathway on zymosan particles is at least 4times more efficient than via the classical pathway on sheep erythrocytes coated with antibody. Every C4b deposited via the lectin pathway is capable of forming a convertase in contrast to only one of four C4b molecules deposited via the classical pathway. Rate of formation of lectin pathway C3/C5 convertases depends on the activation of C4 and C2 by MASP-2 [Rawal 2008]; factor B (generation of the AP C3-convertase initiates by the binding of factor B to C3b to form the proconvertase, C3bB. Factor B undergoes a dramatic conformational change upon binding to C3b, it binds near the C345C domain in C3b. Factor B-D279G mutant promotes high-affinity C3b-binding and is correctly cleaved by factor D in the C3bB proenzyme to generate a very stable, functionally-active, AP C3-convertase C3bBb) [Torreira 2009a]; factor D (the proconvertase C3bB is cleaved by factor D at a single site in factor B, producing Ba and Bb fragments. Ba dissociates from the complex, while Bb remains bound to C3b, forming the active AP C3-convertase C3bBb) [Torreira 2009a]; formyl-methionyl-leucylphenylalanine (treatment of whole blood leads to stimulation of neutrophils resulting in activation of the alternative complement pathway and release of C5 fragments, which further amplify proinflammatory responses) [Camous 2011]
Activators (+) in Homo sapiens: phorbol myristate acetate (treatment of whole blood leads to stimulation of neutrophils resulting in activation of the alternative complement pathway and release of C5 fragments, which further amplify proinflammatory responses) [Camous 2011]; tumor necrosis factor-alpha (treatment of whole blood leads to stimulation of neutrophils resulting in activation of the alternative complement pathway and release of C5 fragments, which further amplify proinflammatory responses) [Camous 2011]; human complement factor H-related protein 4 (CFHR 4, two isozymes A and B of 86 and 45 kDa from plasma, domain structure, overview. The protein belongs to the factor H family of plasma glycoproteins that are composed of short consensus repeat (SCR) domains. It activates complement by serving as a platform for the assembly of alternative pathway C3 convertase via its interaction with C3b protein. CFHR4 binds C3b via its C-terminus, and it lacks SCRs homologous to the complement inhibitory domains of factor H and has no significant complement regulatory activities. In contrast to the complement inhibitor factor H, CFHR4 acts as an enhancer of opsonization by promoting complement activation) [Hebecker 2012]; properdin (properdin (Factor P) binding to the erythrocyte membranes is necessary for C3b to attach and initiate alternative pathway activation) [Lee 2013]; zymosan (it is capable of activating the classical pathway as well as the alternative pathway, when the classical pathway is blocked, mechanism, overview) [Lee 2013]; factor B (the classical C5 convertase requires factor D and factor B for activation and complex assembly) [Okroj 2012]; factor D (the classical C5 convertase requires factor D and factor B for activation and complex assembly) [Okroj 2012]; high surface density of complement component C3b is critical for the enzyme activity [Berends 2015]
Inhibitors (-) in Homo sapiens: Leu-Gly-Leu-Ala-Arg-sarcosine (inhibits C5 cleavage) [Berkovich 1990]; 6-amidino-2-naphthyl-4-guanidinobenzoate [Ponnuraj 2004]; diisopropyl phosphate [Ponnuraj 2004]; decay-accelerating factor (DAF, CD55, major site of interaction with the larger cleavage subunit complement component factor B (Bb), interaction pathway dissected, second short consensus repeat (SCR) domain of DAF (SCR2) interacts only with fragment Bb, whereas SCR4 interacts with complement component C3b, SCR3 does not directly interact with either subunit) [Harris 2007]; CRIg (phagocytic receptor, binds to the beta-chain of complement components C3b and C3c and inhibits the AP C3 and C5 convertases, structure-activity relationship of CRIg mutants indicated) [Wiesmann 2006]; complement receptor 1 (CR1, mediates decay acceleration of the C3bBb complex) [Torreira 2009a]; decay accelerating factor (DAF, mediates decay acceleration of the C3bBb complex) [Torreira 2009a]; factor H (mediates decay acceleration of the C3bBb complex) [Torreira 2009a]; complement factor H-related protein 1 (0.005-0.16 mg/ml inhibits C5 convertase activity) [Heinen 2009]; eculizumab does not block the activity of the APC C3 convertase [Lindorfer 2010]; C3b-specific antibody fragment S77 (inhibits the alternative pathway C5 convertase in human serum) [Katschke 2009]; the anti-factor B autoantibody binds to factor B and to the alternative pathway C3 convertase and alters the kinetics of complement activation and regulation, the anti-factor B autoantibody does not influence the assembly of the C3 convertase [Strobel 2010]; staphylococcal complement inhibitor (from Staphylococcus aureus, binds and blocks active convertases in solution and induced dimerization of C3bBb) [Rooijakkers 2009]; staphylococcal complement inhibitor [Wu 2009]; OmCI (the inhibitor blocks C5 cleavage by interfering with convertase recognition far from C5a) [Laursen 2010]; SSL7 (the inhibitor blocks C5 cleavage by interfering with convertase recognition far from C5a) [Laursen 2010]; TT30 (therapeutic fusion protein linking the human complement receptor type 2 C3 fragment-binding domain with the CAP inhibitory domain of human factor H. TT30 efficiently blocks ex vivo CAP-dependent accumulation of C3-fragment on activated surfaces, membrane attack complex formation and hemolysis of red blood cells, without interference of C3 activation or membrane attack complex formation) [Fridkis-Hareli 2011]; Pra1 (i. e. Candida albicans complement regulator acquiring surface protein 2 or pH-regulated Ag 1. In the direct surrounding of the pathogen, inhibitor binds to fluid-phase C3, blocks cleavage of C3 to C3a and C3b and inhibits complement activation via the alternative and classical pathways. In addition, the release of the anaphylatoxins C3a and C5a, as well as C3b/iC3b surface deposition, is reduced. By reducing C3b/iC3b levels at the yeast surface, Pra1 decreases complement-mediated adhesion, as well as uptake of Candida albicans by human macrophages) [Luo 2010]
Inhibitors (-) in Homo sapiens: factor H (a well known inhibitor of the alternative complement pathway) [Hebecker 2012]; Aurin tricarboxylic acid (blocks the alternative pathway at a downstream step from C3b attachment. It prevents formation of C3 convertase at the stage where Factor B, attached to the membrane-bound properdin-C3b-Factor B (PC3bB) complex, is cleaved by the protease action of Factor D to form the active C3 convertase enzyme PC3bBb. Activity is restored by the addition of excess Factor D to the serum. But membrane attack complex formation is still blocked by ATA at the stage of C9 addition to C5b678. It has no effect on the classical pathway activation. Binding of aurin tricarboxylic acid to the QPDTIDHDLLLLQLS site blocks the ability of aurin tricarboxylic acid to bind to Factor D protein) [Lee 2013]; addition of guinea pig serum in 40 mM EDTA initiates lysis of existing convertase complexes and excludes the possibility of de novo convertase formation [Okroj 2012]; thioredoxin 1 (Trx-1, causes significant inhibition of alternative convertases, mechanism, overview. Trx-1 is capable of inhibiting all classical and alternative convertases but its effect is more pronounced in inhibition of alternative ones) [Okroj 2012]; regulatory proteins inactivate C3/C5 convertases on host surfaces to avoid collateral tissue damage [Alcorlo 2013]; eculizumab [Ruggenenti 2019, Berends 2015]; C4BP (the inhibitor blocks both C3 and C5 conversion) [Zwarthoff 2018]; complement receptor of immunoglobulin family (the inhibitor blocks both C3 and C5 conversion) [Zwarthoff 2018]; Cp40 (the inhibitor blocks both C3 and C5 conversion) [Zwarthoff 2018]; eculizumab (the inhibitor specifically interfers with C5 conversion but not C3 conversion) [Zwarthoff 2018]; Efb-C (C-terminal region of extracellular fibrinogen binding protein. The inhibitor specifically blocks C5 conversion, while leaving C3 conversion unaffected) [Zwarthoff 2018]; extracellular complement binding protein (the inhibitor specifically blocks C5 conversion, while leaving C3 conversion unaffected) [Zwarthoff 2018]; factor H (the inhibitor blocks both C3 and C5 conversion) [Zwarthoff 2018]; factor H related-protein 5 (inhibits C5 conversion in a concentration-dependent manner) [Zwarthoff 2018]; Ornithodoros moubata complement inhibitory protein (the inhibitor specifically interfers with C5 conversion but not C3 conversion) [Zwarthoff 2018]; soluble complement receptor type 1 [Fridkis-Hareli 2019]; TT30 (complement alternative pathway-selective inhibitor, fusion protein linking the first four short consensus repeats of human complement receptor type 2 with the first five short consensus repeats of human factor H) [Fridkis-Hareli 2019]
Inhibitors (-) in Homo sapiens: TT32 (human complement receptor type 2 (CR2)/CR1 fusion protein) [Fridkis-Hareli 2019]; EDTA [Di Fede 2018]
IC50 in Homo sapiens: 0.00002 mM for soluble complement receptor type 1 (at 37°C, pH not specified in the publication) [Fridkis-Hareli 2019]; 0.000046 mM for TT32 (at 37°C, pH not specified in the publication) [Fridkis-Hareli 2019]; 0.00013 mM for TT30 (at 37°C, pH not specified in the publication) [Fridkis-Hareli 2019]
KM in Homo sapiens: 0.00586 mM for complement component C3 (37°C) [Pangburn 1986]; 0.0116 mM for complement component C3 (37°C) [Pangburn 1986]; 0.0144 mM for complement component C3 (30°C) [Pangburn 1986]; 0.0176 mM for complement component C3 (20°C) [Pangburn 1986]; 0.0264 mM for complement component C3 (10°C) [Pangburn 1986]; 0.0116 mM for complement component C3 [Vogel 1982]; 0.0144 mM for complement component C3 [Vogel 1982]; 0.0176 mM for complement component C3 [Vogel 1982]; 0.0264 mM for complement component C3 [Vogel 1982]; 0.000036 mM for complement component C5 (37°C, enzyme CVFn,Bb) [Rawal 2000]; 0.00124 mM for complement component C5 (37°C, enzyme ZymC3b,Bb, surface-bound C5 convertase formed on zymosan particles) [Rawal 2000]; 0.014 mM for complement component C5 (37°C, enzyme CVFh,Bb) [Rawal 2000]; 0.024 mM for complement component C5 (37°C, enzyme C3b,Bb) [Rawal 2000]; 2.75 mM for t-butyloxycarbonyl-Gly-L-Leu-L-Ala-L-Arg-thiobenzyl ester (subunit Bb, mutant with Cys-residues at positions 428, 435) [Ponnuraj 2004]; 5.63 mM for t-butyloxycarbonyl-Gly-L-Leu-L-Ala-L-Arg-thiobenzyl ester (subunit Bb, wild-type) [Ponnuraj 2004]; 0.0000075 mM for complement component C5 (high-affinity C5 convertase (EMan,C3bC4b,C2a)) [Rawal 2008]; 0.0000086 mM for complement component C5 (high-affinity C5 convertase (ZymM1,C3bC4b,C2a)) [Rawal 2008]; 0.00273 mM for complement component C5 (surface-bound C3/C5 convertase (ZymM1,C4b,C2a)) [Rawal 2008]; 0.0688 mM for complement component C5 (surface-bound C3/C5 convertase (EMan,M1,C4b,C2a)) [Rawal 2008]
kcat in Homo sapiens: 0.107 s-1 for complement component C3 (10°C) [Pangburn 1986]; 0.202 s-1 for complement component C3 (20°C) [Pangburn 1986]; 0.367 s-1 for complement component C3 (30°C) [Pangburn 1986]; 0.472 s-1 for complement component C3 (37°C) [Pangburn 1986]; 1.78 s-1 for complement component C3 (37°C) [Pangburn 1986]; 0.107 s-1 for complement component C3 [Vogel 1982]; 0.202 s-1 for complement component C3 [Vogel 1982]; 0.367 s-1 for complement component C3 [Vogel 1982]; 0.472 s-1 for complement component C3 [Vogel 1982]; 0.0038 s-1 for complement component C5 (37°C, enzyme ZymC3b,Bb, surface-bound C5 convertase formed on zymosan particles) [Rawal 2000]; 0.0071 s-1 for complement component C5 (37°C, enzyme CVFn,Bb) [Rawal 2000]; 0.011 s-1 for complement component C5 (37°C, enzyme C3b,Bb) [Rawal 2000]; 0.012 s-1 for complement component C5 (37°C, enzyme CVFh,Bb) [Rawal 2000]; 0.28 s-1 for t-butyloxycarbonyl-Gly-L-Leu-L-Ala-L-Arg-thiobenzyl ester (subunit Bb, mutant with Cys-residues at positions 428, 435) [Ponnuraj 2004]; 0.65 s-1 for t-butyloxycarbonyl-Gly-L-Leu-L-Ala-L-Arg-thiobenzyl ester (subunit Bb, wild-type) [Ponnuraj 2004]; 0.0082 s-1 for complement component C5 (surface-bound C3/C5 convertase (EMan,M1,C4b,C2a)) [Rawal 2008]; 0.011 s-1 for complement component C5 (surface-bound C3/C5 convertase (ZymM1,C4b,C2a)) [Rawal 2008]; 0.013 s-1 for complement component C5 (high-affinity C5 convertase (ZymM1,C3bC4b,C2a)) [Rawal 2008]; 0.026 s-1 for complement component C5 (high-affinity C5 convertase (EMan,C3bC4b,C2a)) [Rawal 2008]

References:
[Pangburn 1986] Pangburn, M.K.; Muller-Eberhard, H.J. The C3 convertase of the alternative pathway of human complement. Enzymic properties of the bimolecular proteinase (1986), Biochem. J., 235, 723-730.
[DiScipio 1983] DiScipio, R.G.; Smith, C.A.; Muller-Eberhard, H.J.; Hugli, T.E. The activation of human complement component C5 by a fluid phase C5 convertase (1983), J. Biol. Chem., 258, 10629-10636.
[Gutierrez 1983] Gutierrez, J.C.; Götze, O.; Caporale, L.H. An improved fluorogenic substrate for the alternative complement pathway C3/5 converting enzyme CVFBb (1983), Biochim. Biophys. Acta, 744, 276-280.
[Vogel 1982] Vogel, C.W.; Muller-Eberhard, H.J. The cobra venom factor-dependent C3 convertase of human complement. A kinetic and thermodynamic analysis of a protease acting on its natural high molecular weight substrate (1982), J. Biol. Chem., 257, 8292-8299.
[Kerr 1981] Kerr, M.A. Human factor B (1981), Methods Enzymol., 80, 102-112.
[Schwaeble 1993] Schwaeble, W.; Luttig, B.; Sokolowski, T.; Estaller, C.; Weiss, E.H.; Meyer zum Büschenfelde, K.H.; Whaley, K.; Dippold, W. Human complement factor B: functional properties of a recombinant zymogen of the alternative activation pathway convertase (1993), Immunobiology, 188, 221-232.
[Williams 1993] Williams, S.C.; Sim, R.B. Dye-ligand affinity purification of human complement factor B and beta 2 glycoprotein I (1993), J. Immunol. Methods, 157, 25-30.
[Hourcade 1998] Hourcade, D.E.; Mitchell, L.M.; Oglesby, T.J. A conserved element in the serine protease domain of complement factor B (1998), J. Biol. Chem., 273, 25996-26000.
[Sumiyoshi 1997] Sumiyoshi, K.; Andoh, A.; Fujiyama, Y.; Sakumoto, H.; Bamba, T. Characterization of complement C3, C4, and factor B molecules in human bile (1997), J. Gastroenterol., 32, 230-235.
[Fu 1998] Fu, Q.; McPhie, P.; Gowda, D.C. Methionine modification impairs the C5-cleavage function of cobra venom factor-dependent C3/C5 convertase (1998), Biochem. Mol. Biol. Int., 45, 133-144.
[Berkovich 1990] Berkovich, SA.; O'Keefe, M.C.; Hensley, P.; Caporale, L. Effect of N-methylation on the modulation by synthetic peptides of the activity of the complement-factor-B-derived serine proteinase CVFBb (1990), Biochem. J., 270, 531-537.
[Jelezarova 2000] Jelezarova, E.; Vogt, A.; Lutz, H.U. Interaction of C3b(2)-IgG complexes with complement proteins properdin, factor B and factor H: implications for amplification (2000), Biochem. J., 349, 217-223.
[Pangburn 2002] Pangburn, M.K.; Rawal, N. Structure and function of complement C5 convertase enzymes (2002), Biochem. Soc. Trans., 30, 1006-1010.
[Hourcade 2002] Hourcade, D.E.; Mitchell, L.; Kuttner-Kondo, L.A.; Atkinson, J.P.; Medof, M.E. Decay-accelerating factor (DAF), complement receptor 1 (CR1), and factor H dissociate the complement AP C3 convertase (C3bBb) via sites on the type A domain of Bb (2002), J. Biol. Chem., 277, 1107-1112.
[Rawal 2000] Rawal, N.; Pangburn, M.K. Functional role of the noncatalytic subunit of complement C5 convertase (2000), J. Immunol., 164, 1379-1385.
[Koelln 2005] Koelln, J.; Bredehorst, R.; Spillner, E. Engineering of human complement component C3 for catalytic inhibition of complement (2005), Immunol. Lett., 98, 49-56.
[Hourcade 2006] Hourcade, D.E. The role of properdin in the assembly of the alternative pathway C3 convertases of complement (2006), J. Biol. Chem., 281, 2128-2132.
[Selander 2006] Selander, B.; Martensson, U.; Weintraub, A.; Holmstroem, E.; Matsushita, M.; Thiel, S.; Jensenius, J.C.; Truedsson, L.; Sjoeholm, A.G. Mannan-binding lectin activates C3 and the alternative complement pathway without involvement of C2 (2006), J. Clin. Invest., 116, 1425-1434.
[Koelln 2004] Koelln, J.; Spillner, E.; Andrae, J.; Klensang, K.; Bredehorst, R. Complement inactivation by recombinant human C3 derivatives (2004), J. Immunol., 173, 5540-5545.
[Ponnuraj 2004] Ponnuraj, K.; Xu, Y.; Macon, K.; Moore, D.; Volanakis, J.E.; Narayana, S.V. Structural analysis of engineered Bb fragment of complement factor B: insights into the activation mechanism of the alternative pathway C3-convertase (2004), Mol. Cell, 14, 17-28.
[Jelezarova 2005] Jelezarova, E.; Lutz, H.U. IgG naturally occurring antibodies stabilize and promote the generation of the alternative complement pathway C3 convertase (2005), Mol. Immunol., 42, 1393-1403.
[Moller-Kristensen 2007] Moller-Kristensen, M.; Thiel, S.; Sjoeholm, A.; Matsushita, M.; Jensenius, J.C. Cooperation between MASP-1 and MASP-2 in the generation of C3 convertase through the MBL pathway (2007), Int. Immunol., 19, 141-149.
[Kimura 2008] Kimura, Y.; Miwa, T.; Zhou, L.; Song, W.C. Activator-specific requirement of properdin in the initiation and amplification of the alternative pathway complement (2008), Blood, 111, 732-740.
[Harris 2007] Harris, C.L.; Pettigrew, D.M.; Lea, S.M.; Morgan, B.P. Decay-accelerating factor must bind both components of the complement alternative pathway C3 convertase to mediate efficient decay (2007), J. Immunol., 178, 352-359.
[Lutz 2007] Lutz, H.U.; Fumia, S.; Schurtenberger, C.; Alaia, V. Opinion paper: Stimulation of complement amplification or activation of the alternative pathway of complement? (2007), Mol. Immunol., 44, 3862-3865.
[Bexborn 2008] Bexborn, F.; Andersson, P.O.; Chen, H.; Nilsson, B.; Ekdahl, K.N. The tick-over theory revisited: Formation and regulation of the soluble alternative complement C3 convertase (C3(H(2)O)Bb) (2008), Mol. Immunol., 45, 2370-2379.
[Wiesmann 2006] Wiesmann, C.; Katschke, K.J.; Yin, J.; Helmy, K.Y.; Steffek, M.; Fairbrother, W.J.; McCallum, S.A.; Embuscado, L.; DeForge, L.; Hass, P.E.; van Lookeren Campagne, M. Structure of C3b in complex with CRIg gives insights into regulation of complement activation (2006), Nature, 444, 217-220.
[Ganter 2007] Ganter, M.T.; Brohi, K.; Cohen, M.J.; Shaffer, L.A.; Walsh, M.C.; Stahl, G.L.; Pittet, J.F. Role of the alternative pathway in the early complement activation following major trauma (2007), Shock, 28, 29-34.
[Rawal 2008] Rawal, N.; Rajagopalan, R.; Salvi, V.P. Activation of complement component C5: comparison of C5 convertases of the lectin pathway and the classical pathway of complement (2008), J. Biol. Chem., 283, 7853-7863.
[Torreira 2009a] Torreira, E.; Tortajada, A.; Montes, T.; Rodriguez de Cordoba, S.; Llorca, O. 3D structure of the C3bB complex provides insights into the activation and regulation of the complement alternative pathway convertase (2009), Proc. Natl. Acad. Sci. USA, 106, 882-887.
[Heinen 2009] Heinen, S.; Hartmann, A.; Lauer, N.; Wiehl, U.; Dahse, H.M.; Schirmer, S.; Gropp, K.; Enghardt, T.; Wallich, R.; Haelbich, S.; Mihlan, M.; Schloetzer-Schrehardt, U.; Zipfel, P.F.; Skerka, C. Factor H-related protein 1 (CFHR-1) inhibits complement C5 convertase activity and terminal complex formation (2009), Blood, 114, 2439-2447.
[Lindorfer 2010] Lindorfer, M.A.; Pawluczkowycz, A.W.; Peek, E.M.; Hickman, K.; Taylor, R.P.; Parker, C.J. A novel approach to preventing the hemolysis of paroxysmal nocturnal hemoglobinuria: both complement-mediated cytolysis and C3 deposition are blocked by a monoclonal antibody specific for the alternative pathway of complement (2010), Blood, 115, 2283-2291.
[Katschke 2009] Katschke, K.J.; Stawicki, S.; Yin, J.; Steffek, M.; Xi, H.; Sturgeon, L.; Hass, P.E.; Loyet, K.M.; Deforge, L.; Wu, Y.; van Lookeren Campagne, M.; Wiesmann, C. Structural and functional analysis of a C3b-specific antibody that selectively inhibits the alternative pathway of complement (2009), J. Biol. Chem., 284, 10473-10479.
[Torreira 2009b] Torreira, E.; Tortajada, A.; Montes, T.; Rodriguez de Cordoba, S.; Llorca, O. Coexistence of closed and open conformations of complement factor B in the alternative pathway C3bB(Mg2+) proconvertase (2009), J. Immunol., 183, 7347-7351.
[Strobel 2010] Strobel, S.; Zimmering, M.; Papp, K.; Prechl, J.; Jozsi, M. Anti-factor B autoantibody in dense deposit disease (2010), Mol. Immunol., 47, 1476-1483.
[Rooijakkers 2009] Rooijakkers, S.H.; Wu, J.; Ruyken, M.; van Domselaar, R.; Planken, K.L.; Tzekou, A.; Ricklin, D.; Lambris, J.D.; Janssen, B.J.; van Strijp, J.A.; Gros, P. Structural and functional implications of the alternative complement pathway C3 convertase stabilized by a staphylococcal inhibitor (2009), Nat. Immunol., 10, 721-727.
[Wu 2009] Wu, J.; Wu, Y.Q.; Ricklin, D.; Janssen, B.J.; Lambris, J.D.; Gros, P. Structure of complement fragment C3b-factor H and implications for host protection by complement regulators (2009), Nat. Immunol., 10, 728-733.
[Laursen 2010] Laursen, N.S.; Gordon, N.; Hermans, S.; Lorenz, N.; Jackson, N.; Wines, B.; Spillner, E.; Christensen, J.B.; Jensen, M.; Fredslund, F.; Bjerre, M.; Sottrup-Jensen, L.; Fraser, J.D.; Andersen, G.R. Structural basis for inhibition of complement C5 by the SSL7 protein from Staphylococcus aureus (2010), Proc. Natl. Acad. Sci. USA, 107, 3681-3686.
[Camous 2011] Camous, L.; Roumenina, L.; Bigot, S.; Brachemi, S.; Fremeaux-Bacchi, V.; Lesavre, P.; Halbwachs-Mecarelli, L. Complement alternative pathway acts as a positive feedback amplification of neutrophil activation (2011), Blood, 117, 1340-1349.
[Fridkis-Hareli 2011] Fridkis-Hareli, M.; Storek, M.; Mazsaroff, I.; Risitano, A.M.; Lundberg, A.S.; Horvath, C.J.; Holers, V.M. Design and development of TT30, a novel C3d-targeted C3/C5 convertase inhibitor for treatment of human complement alternative pathway-mediated diseases (2011), Blood, 118, 4705-4713.
[Hourcade 2011] Hourcade, D.E.; Mitchell, L.M. Access to the complement factor B scissile bond is facilitated by association of factor B with C3b protein (2011), J. Biol. Chem., 286, 35725-35732.
[Martinez-Barricarte 2010] Martinez-Barricarte, R.; Heurich, M.; Valdes-Canedo, F.; Vazquez-Martul, E.; Torreira, E.; Montes, T.; Tortajada, A.; Pinto, S.; Lopez-Trascasa, M.; Morgan, B.P.; Llorca, O.; Harris, C.L.; Rodriguez de Cordoba, S. Human C3 mutation reveals a mechanism of dense deposit disease pathogenesis and provides insights into complement activation and regulation (2010), J. Clin. Invest., 120, 3702-3712.
[Luo 2010] Luo, S.; Hartmann, A.; Dahse, H.; Skerka, C.; Zipfel, P. Secreted pH-regulated antigen 1 of Candida albicans blocks activation and conversion of complement C3 (2010), J. Immunol., 185, 2164-2173.
[Forneris 2010] Forneris, F.; Ricklin, D.; Wu, J.; Tzekou, A.; Wallace, R.; Lambris, J.; Gros, P. Structures of C3b in complex with factors B and D give insight into complement convertase formation (2010), Science, 330, 1816-1820.
[Hebecker 2012] Hebecker, M.; Jozsi, M. Factor H-related protein 4 activates complement by serving as a platform for the assembly of alternative pathway C3 convertase via its interaction with C3b protein (2012), J. Biol. Chem., 287, 19528-19536.
[Lee 2013] Lee, M.; Guo, J.P.; McGeer, E.G.; McGeer, P.L. Aurin tricarboxylic acid self-protects by inhibiting aberrant complement activation at the C3 convertase and C9 binding stages (2013), Neurobiol. Aging, 34, 1451-1461.
[Okroj 2012] Okroj, M.; Holmquist, E.; King, B.C.; Blom, A.M. Functional analyses of complement convertases using C3 and C5-depleted sera (2012), PLoS ONE, 7, e47245.
[Alcorlo 2013] Alcorlo, M.; Tortajada, A.; Rodriguez de Cordoba, S.; Llorca, O. Structural basis for the stabilization of the complement alternative pathway C3 convertase by properdin (2013), Proc. Natl. Acad. Sci. USA, 110, 13504-13509.
[Ruggenenti 2019] Ruggenenti, P.; Daina, E.; Gennarini, A.; Carrara, C.; Gamba, S.; Noris, M.; Rubis, N.; Peraro, F.; Gaspari, F.; Pasini, A.; Rigotti, A.; Lerchner, R.M.; Santoro, D.; Pisani, A.; Pasi, A.; Remuzzi, G.; Remuzzi, G. C5 convertase blockade in membranoproliferative glomerulonephritis a single-arm clinical trial (2019), Am. J. Kidney Dis., 74, 224-238 .
[Berends 2015] Berends, E.T.; Gorham, R.D.; Ruyken, M.; Soppe, J.A.; Orhan, H.; Aerts, P.C.; de Haas, C.J.; Gros, P.; Rooijakkers, S.H. Molecular insights into the surface-specific arrangement of complement C5 convertase enzymes (2015), BMC Biol., 13, 93 .
[Heesterbeek 2019] Heesterbeek, D.; Bardoel, B.; Parsons, E.; Bennett, I.; Ruyken, M.; Doorduijn, D.; Gorham, R.J.; Berends, E.; Pyne, A.; Hoogenboom, B.; Rooijakkers, S. Bacterial killing by complement requires membrane attack complex formation via surface-bound C5 convertases (2019), EMBO J., 38, e99852 .
[Zwarthoff 2018] Zwarthoff, S.A.; Berends, E.T.M.; Mol, S.; Ruyken, M.; Aerts, P.C.; Jozsi, M.; de Haas, C.J.C.; Rooijakkers, S.H.M.; Gorham, R.D. Functional characterization of alternative and classical pathway C3/C5 convertase activity and inhibition using purified models (2018), Front. Immunol., 9, 1691 .
[Fridkis-Hareli 2019] Fridkis-Hareli, M.; Storek, M.; Or, E.; Altman, R.; Katti, S.; Sun, F.; Peng, T.; Hunter, J.; Johnson, K.; Wang, Y.; Lundberg, A.S.; Mehta, G.; Banda, N.K.; Michael Holers, V. The human complement receptor type 2 (CR2)/CR1 fusion protein TT32, a novel targeted inhibitor of the classical and alternative pathway C3 convertases, prevents arthritis in active immunization and passive transfer mouse models (2019), Mol. Immunol., 105, 150-164 .
[Di Fede 2018] Di Fede, M.; Biagini, M.; Cartocci, E.; Parillo, C.; Greco, A.; Martinelli, M.; Marchi, S.; Pezzicoli, A.; Delany, I.; Rossi Paccani, S. Neisseria heparin binding antigen is targeted by the human alternative pathway C3-convertase (2018), PLoS ONE, 13, e0194662 .